Nectin2 (MGI:MGI:97822)
GO-CAM causal activity model. Organism: Mus musculus.

Annotated activities:
- Nectin2 acts causally upstream of or within sperm mitochondrion organization (occurs in sperm) [mutant phenotype: PMID 10733589]
- Nectin2 acts causally upstream of or within cytoskeleton organization (occurs in sperm) [mutant phenotype: PMID 10733589]
- Nectin2 acts causally upstream of or within establishment of mitochondrion localization (occurs in sperm) [mutant phenotype: PMID 10733589]
- Nectin2 acts causally upstream of or within spermatid development (occurs in sperm) [mutant phenotype: PMID 10733589]
- Nectin2 acts causally upstream of or within fertilization [mutant phenotype: PMID 10733589]
- Nectin2 acts causally upstream of or within spermatid nucleus differentiation (occurs in sperm) [mutant phenotype: PMID 10733589]
- Nectin2 acts causally upstream of or within cilium organization (occurs in sperm) [mutant phenotype: PMID 10733589]
- Nectin2 acts causally upstream of or within cellular anatomical entity morphogenesis (occurs in sperm) [mutant phenotype: PMID 10733589]
- Nectin2 acts causally upstream of or within acrosome assembly (occurs in sperm) [mutant phenotype: PMID 10733589]
- Nectin2 has protein binding; input Cd226 [physical interaction: PMID 15752754]
- Nectin2 has protein binding; input Nectin3 [physical interaction: PMID 12759359]
Other statements:
- Nectin2 (located in apical junction complex) [direct assay: PMID 22512338]
- Nectin2 (located in cell-cell contact zone (part of organ of Corti; part of cochlear inner hair cell)) [direct assay: PMID 23533177]
- Nectin2 (located in cell-cell junction (part of ciliary epithelium)) [direct assay: PMID 15728677]
- Nectin2 (located in cell-cell junction) [direct assay: PMID 15660130]